Caption: Major responsive metabolic pathways in the root system of Angelica sinensis after treatment with different fertilizers combined with a biocontrol agent. Involvement of DAMs and DEGs in the (A) biosynthesis pathway of phenolic acids pathway and (B) flavonoid biosynthesis pathway under biocontrol agent treatment. The light blue color indicates key genes or enzymes participating in the synthesis pathway. The red arrow indicates the up-regulation of substances in the synthesis pathway. The rectangle represents the differential metabolites (DAMs) between the OF and BIOF treatments; the color of squares indicates that the gene or metabolite involved is regulated under the biocontrol agent treatment, as per the scale bar
Paper: An attapulgite–Bacillus amyloliquefaciens biocontrol agent increases growth and medicinal metabolite content in Angelica sinensis by modulating hormonal and phenylpropanoid pathways. Yang Liu, et al. BMC Plant Biol. 2026;26(NA). PMC12838517, F13
Pathway figure: Major responsive metabolic pathways in the root system of Angelica sinensis after treatment with different fertilizers combined with a biocontrol agent
